A biochemical reaction

Equation:
Cyanide ion + Cob(I)alamin + NADP+ <=> Cyanocobalamin + NADPH

Compounds:
  NADPH (C00005, C21H30N7O17P3)
  NADP+ (C00006, C21H29N7O17P3)
  Cyanide ion (C00177, CN)
  Cob(I)alamin (C00853, C62H89CoN13O14P)
  Cyanocobalamin (C02823, C63H88CoN14O14P)

Substrate-product pairs:
  NADPH / NADP+ (RC00001)
  Cob(I)alamin / Cyanocobalamin (RC00828)

Pathways:
  Porphyrin metabolism (map00860)
  Metabolic pathways (map01100)

This reaction is NADPH:cyanocob(III)alamin oxidoreductase (cyanide-eliminating).
KEGG reaction R02999

Enzymes:
  cyanocobalamin reductase (EC 1.16.1.6)

Cross-references:
  RHEA: 16116
